Type: synthetic organic

Targets:
1. BLK proto-oncogene, Src family tyrosine kinase [BLK] (inhibitor, inhibition; pIC50 6.8; human; PMID 31260299)
2. Bruton tyrosine kinase [BTK] (inhibitor, inhibition, selective; pIC50 8.3; human; PMID 31260299)
3. FYN proto-oncogene, Src family tyrosine kinase [FYN] (inhibitor, inhibition; pIC50 6.8; human; PMID 31260299)
4. IL2 inducible T cell kinase [ITK] (inhibitor, inhibition; pIC50 6.5; human; PMID 31260299)
5. SRC proto-oncogene, non-receptor tyrosine kinase [SRC] (inhibitor, inhibition; pIC50 6.0; human; PMID 31260299)
6. tec protein tyrosine kinase [TEC] (inhibitor, inhibition; pIC50 6.6; human; PMID 31260299)

Ligand: compound 25 [PMID: 31260299]